MNXR169426: reaction in the MetaNetX namespace

Reaction: dodecanoyl-CoA (MNXM1092909) + H2O (WATER) = adenosine 3',5'-bisphosphate (MNXM1103458) + S-dodecanoyl-4'-phosphopantetheine (MNXM163361) + 2 H(+) (MNXM1)
Mass and charge balanced.

The same reaction in each source database:
- Rhea 50024: dodecanoyl-CoA + H2O = S-dodecanoyl-4'-phosphopantetheine + adenosine 3',5'-bisphosphate + 2 H(+)
